A compound

Properties
* Formula: C8H10N4O2
* Exact mass: 194.0804
* Mol weight: 194.19

Reactions
* S-Adenosyl-L-methionine + Theobromine <=> S-Adenosyl-L-homocysteine + this compound (R07920, EC 2.1.1.160)
* S-Adenosyl-L-methionine + 1,7-Dimethylxanthine <=> S-Adenosyl-L-homocysteine + this compound (R07921, EC 2.1.1.160)
* this compound + NADPH + Oxygen + H+ <=> 1,7-Dimethylxanthine + NADP+ + Formaldehyde + H2O (R07939, EC 1.14.13.179, 1.14.14.1)
* this compound + NADH + H+ + Oxygen <=> 1,7-Dimethylxanthine + NAD+ + Formaldehyde + H2O (R07954, EC 1.14.13.179)
* this compound + NADH + H+ + Oxygen <=> Theobromine + NAD+ + Formaldehyde + H2O (R07955, EC 1.14.13.178)
* this compound + NADPH + H+ + Oxygen <=> Theobromine + NADP+ + Formaldehyde + H2O (R07956, EC 1.14.13.178)
* this compound + NADH + H+ + Oxygen <=> Theophylline + NAD+ + Formaldehyde + H2O (R07971, EC 1.13.12.-)
* this compound + NADPH + H+ + Oxygen <=> Theophylline + NADP+ + Formaldehyde + H2O (R07972, EC 1.13.12.-)
* this compound + Ubiquinone + H2O <=> 1,3,7-Trimethyluric acid + Ubiquinol (R07980, EC 1.17.5.2)

Pathways
* Caffeine metabolism (map00232)
* Biosynthesis of plant secondary metabolites (map01060)
* Biosynthesis of alkaloids derived from histidine and purine (map01065)
* Metabolic pathways (map01100)
* Biosynthesis of secondary metabolites (map01110)
* Microbial metabolism in diverse environments (map01120)

Modules
* Caffeine degradation, caffeine => xanthine (M00915)

Classification
* Phytochemical compounds > Alkaloids > Others > Purine alkaloids

The compound described above: Caffeine
KEGG compound C07481
Also called: 1,3,7-Trimethylxanthine

Comment
* Same as: D00528

Cross-references
* CAS: 58-08-2
* PubChem: 9684
* ChEBI: 27732
* KNApSAcK: C00001492
* PDB-CCD: CFF[PDBj]
* J-GLOBAL: J2.330B
